MNXR194503: reaction in the MetaNetX namespace

Reaction: 2 oxidized [2Fe-2S]-[ferredoxin] (MNXM1089881) + formaldehyde (MNXM1364673) + 3-[3-(trifluoromethyl)phenyl]-1-methylurea (MNXM500217) + H2O (WATER) = 2 reduced [2Fe-2S]-[ferredoxin] (MNXM1089882) + fluometuron (MNXM53575) + O2 (MNXM735438)
Not balanced or not checked.
Compounds:
- oxidized [2Fe-2S]-[ferredoxin] (MNXM1089881; rheaG:10000)
- formaldehyde (MNXM1364673; chebi:16842), CH2O, charge 0, SMILES [H]C([H])=O
- 3-[3-(trifluoromethyl)phenyl]-1-methylurea (MNXM500217; chebi:157704), C9H9F3N2O, charge 0, SMILES CNC(=O)NC1=CC(C(F)(F)F)=CC=C1
- H2O (WATER; mnx:WATER), H2O, charge 0, SMILES [H]O[H]
- reduced [2Fe-2S]-[ferredoxin] (MNXM1089882; rheaG:10001)
- fluometuron (MNXM53575; chebi:82012), C10H11F3N2O, charge 0, SMILES CN(C)C(=O)NC1=CC=CC(C(F)(F)F)=C1
- O2 (MNXM735438; chebi:15379), O2, charge 0, SMILES O=O

The same reaction in each source database:
- Rhea 65792: fluometuron + 2 reduced [2Fe-2S]-[ferredoxin] + O2 + 2 H(+) = 3-[3-(trifluoromethyl)phenyl]-1-methylurea + formaldehyde + 2 oxidized [2Fe-2S]-[ferredoxin] + H2O
